enviPath rule Nitro > Nitroso: [#8-]-[#7+:3](=[O:9])-[#7:6]-1-[#6:1]-[#7:7]-[#6:4]-[#7:8]-[#6:5]-1>>[O:9]=[#7:3]-[#7:6]-1-[#6:1]-[#7:7]-[#6:4]-[#7:8]-[#6:5]-1

[#8-]-[#7+:3](=[O:9])-[#7:6]-1-[#6:1]-[#7:7]-[#6:4]-[#7:8]-[#6:5]-1
[O:9]=[#7:3]-[#7:6]-1-[#6:1]-[#7:7]-[#6:4]-[#7:8]-[#6:5]-1